Pathway figure: Tryptophan metabolic pathway
Paper: KMO Inhibition Improves Seizures and Depressive-like Behaviors Without Aggravating Cognitive Impairment in Epileptic Mice. Jingwen Xu, et al. Curr Issues Mol Biol. 2025 Sep;47(9). PMC12468293, F1

Caption: Tryptophan metabolic pathway. The schematic illustrates key enzymatic branching points. Tryptophan is initially converted to N-formylkynurenine by indoleamine 2,3-dioxygenase (IDO) or tryptophan 2,3-dioxygenase (TDO), then hydrolyzed to kynurenine (KYN) by formamidase. KYN undergoes KMO-mediated hydroxylation to form 3-hydroxykynurenine (3-HK), which is further metabolized to neurotoxic metabolites, including 3-hydroxyanthranilic acid (3-HANA) and quinolinic acid (QUIN). Alternatively, KYN is transaminated by kynurenine aminotransferases (KATs) to generate kynurenic acid (KYNA), conferring neuroprotection. A minor branch yields neurotransmitters such as serotonin and melatonin
